antileukinate
organism not stated, Comparative Toxicogenomics Database, MeSH C118980

Antileukinate results in decreased activity of protein:
- CXCR1, CXCR2 (PMID 12842759)
